Signalling family: DHEA signalling
Organism: Homo sapiens
Source: CellChatDB v2

Ligand -> receptor pairs (+ joins subunits):
DHEA (made or released through UBASH3B) -> ESR1 (non-protein signaling)
DHEA (made or released through UBASH3B) -> NR1I2 (non-protein signaling)
DHEA (made or released through UBASH3B) -> PPARA (non-protein signaling; PMID 18079279)

Ligand-side genes: UBASH3B (Ubiquitin-associated and SH3 domain-containing protein B)
Receptor genes: ESR1 (Estrogen receptor); NR1I2 (Nuclear receptor subfamily 1 group I member 2); PPARA (Peroxisome proliferator-activated receptor alpha)